Regulator: Mitochondrial Fe-S Cluster Assembly Complex
Type: complex
Organism: Homo sapiens
Identifier: SIGNOR-C276
Members: FXN, ISCU, LYRM4, NFS1

Targets:
1. Mitochondrial Fe-S Cluster Assembly Complex (complex) up-regulates the quantity of iron-sulfur cluster (small molecule) by chemical modification. PMID 27519411